Organism: Histophilus somni (strain 2336) (Haemophilus somnus)

Member: Thymidylate synthase, gene thyA (HSM_0391), UniProt B0UWT7, EC 2.1.1.45
  dUMP + (6R)-5,10-methylene-5,6,7,8-tetrahydrofolate = 7,8-dihydrofolate + dTMP [RHEA:12104]
  Location: Cytoplasm
  Function: Catalyzes the reductive methylation of 2'-deoxyuridine-5'-monophosphate (dUMP) to 2'-deoxythymidine-5'-monophosphate (dTMP) while utilizing 5,10-methylenetetrahydrofolate (mTHF) as the methyl donor and reductant in the reaction, yielding dihydrofolate (DHF) as a by-product. This enzymatic reaction provides an intracellular de novo source of dTMP, an essential precursor for DNA biosynthesis.
  Evidence for the pathway: by sequence model

Pathway: dTTP biosynthesis (pyrimidine metabolism) in Histophilus somni (strain 2336) (Haemophilus somnus).
